Pathway figure: Schematic representation illustrating the mechanism of neuroprotection by simvastatin
Paper: Simvastatin Protects the Dopaminergic Neurons from MPTP-Mediated Injury by Inducing BDNF via PPARα Activation. Ganesh Bohara, et al. Biomol Ther (Seoul). 2026 Jul 1;34(4). PMC13324538, F8
Text mining of the figure suggests these Homo sapiens genes: BDNF, NTRK1, TPM3, NTRK2, PPARA, PPARD, PPARG, CREB1, CREB3, CREB5, CREB3L1, CREB3L2, CREB3L3, CREB3L4, CREM, ATF1, ATF2

Caption: Schematic representation illustrating the mechanism of neuroprotection by simvastatin. Simvastatin crosses the blood–brain barrier and activates PPARα, leading to the upregulation of BDNF. Increased BDNF subsequently binds to TrkB and activates the CREB signaling pathway, thereby promoting the survival of the dopaminergic neurons. BDNF: Brain-Derived Neurotrophic Factor, CREB: cAMP response element-binding protein, PPAR: Peroxisome Proliferator-Activated Receptor, TrkB: Tropomyosin receptor kinase B
